Curated chemical-gene interactions, Comparative Toxicogenomics Database (part 1 of 4)
Organism: Rattus norvegicus

The compound results in increased expression of mRNA:
- Adamts9, Akap8, Brpf1, Champ1, Erap1, Esrra, Fbxo40, Gpatch8, Gtf2b, Kdm2a, Limd1, Lonrf2, Mmel1, Mmp8, Mss51, Nr2c2, Nrap, Nup42, Pparg, Rapsn, Rnf138l1, Rnf180, Rnf44, Rnf5, Scrt1, Sirt5, Slc39a13, Slc39a14, Slc39a5, Slc39a6, Srek1ip1, Trim32, Trim58, Ubr7, Vdr, Zbtb33, Zbtb41, Zc3h15l1, Zfp219, Zfp24, Zfp263, Zfp280d, Zfp385c, Zfp414, Zfp513, Zfp622, Zfp652, Zfp827, Zzef1 (PMID 27281708)
- Apex1, Atf2, Aurkb, Bad, Bcl2l1, Calr, Cdc20, Fau, Hnrnpk, Hsp90b1, Hspa2, Hspb1, Mapk1, Nme1, Odc1, Parp1, Pdia4, Por, Ptges3, Pura, Rad51, Socs7, Sod2, Ssrp1, St13, Tcp1, Top2a (PMID 11599041)
- Fhl1, Lmcd1, Rnd1, Serpine1, Spp1, Tgfb2, Timp1 (PMID 23558518)
- Bdnf, Gdnf, Ngf, Ntf3, Ntf4 (PMID 10683293)
- Il1b, Il2, Il4, Il6, Tnf (PMID 11948286)
- Tgfb1, Tgfb3, Tgfbr1, Tgfbr2, Tgfbr3 (PMID 23926183)
- Bbc3, Bcl2l11, Ddit3, Tp53 (PMID 32197949)
- Cyp2b1, Cyp2b2, Cyp2c11, Cyp3a2 (PMID 16019949)
- Ddb1, Pcna, Pms1, Rad50 (PMID 11056294)
- Kdr, Nrp1, Nrp2, Vegfa (PMID 18632792)
- Ccl2, Ifna1, Il1r1 (PMID 33992719)
- Gstp1, Nasp, Rara (PMID 16141653)
- Ackr3, Cxcl12 (PMID 20032115)
- Bax, Fas (PMID 25446862)
- Ephx1, Gadd45a (PMID 18246545)
- Nfe2l2, Rela (PMID 37419146)
- Bdkrb1 (PMID 10498854)
- Casp3 (PMID 36198566)
- Crh (PMID 15276878)
- Cxcr4 (PMID 19066630)
- Hmox1 (PMID 17979934)
- Lcn2 (PMID 20623750)
- Ngfr (PMID 18189308)
- Nos2 (PMID 18206168)
- Ptgs2 (PMID 12388444)
- Tmprss2 (PMID 32808185)
- Vipr1 (PMID 18563302)

The compound results in decreased expression of mRNA:
- Ace, Adam24, Adam4, Ca7, Chd5, Clip1, Deaf1, Dpf3, Egr4, Esrra, Foxp4, Glis1, Hinfp, Lasp1, Lhx2, Man2b2, Marchf7, Mmp11, Mtr, Nrdc, Prkcg, Rarg, Rc3h1, Rc3h2, Ring1, Rnf216, Sec23a, Sharpin, Sp2, Sun1, Triml1, Usp44, Zc3h12b, Zdhhc1, Zfp142, Zfp169, Zfp318, Zfp36l1, Zfp385a, Zfp385d, Zfp40, Zfp532, Zfp655, Zfr, Zhx3 (PMID 27281708)
- Cabp1, Cabp2, Calr, Canx, Cct3, Cct5, Cct7, Gstm2, Hmox2, Hsp90aa1, Hsp90ab1, Hsp90b1, Hspa5, Hspa9, Hspb1, Hspd1, Hspe1, Hyou1, Mgst1, Mlh1, Msh3, Nqo1, Parp1, Pdia3, Rpa1, Rpa2, Rps3, Sod2, Stip1, Tcp1 (PMID 11906922)
- Akr1c14, Apob, Arg1, Cited2, Cyp3a23-3a1, Eef2, Mapk14, Tat (PMID 18246545)
- Msh2, Pms2, Rad54l, Ung, Xrcc1 (PMID 11056294)
- Upk1a, Upk1b, Upk2, Upk3a (PMID 19654953)
- Abi2, Gimap4, Tmeff1 (PMID 27466211)
- Bcl2, Pparg (PMID 25446862)
- Ccn1, Ccn2 (PMID 36154502)
- Cyp11a1, Star (PMID 38211767)
- Hmox1, Nfe2l2 (PMID 32456565)
- Hspa1b, Igfbp3 (PMID 16141653)
- ABCB1 (PMID 20623750)
- Abcb1a (PMID 30563925)
- Crem (PMID 17624719)
- Epo (PMID 19627214)
- Hcrt (PMID 19666069)
- Kdr (PMID 19701751)
- Keap1 (PMID 37419146)
- Nr1h4 (PMID 28391356)
- Slc22a5 (PMID 22701146)
- Tug1 (PMID 32197949)

The compound results in increased expression of protein:
- Apex1, Apoh, Ass1, Calr, Hspa2, Pebp1, Tpm1, Vcp (PMID 15928459)
- Csf2, Cxcl1, Ifng, Il18, Il1a, Il4, Il5 (PMID 18848347)
- Bdnf, Calca, Ocln, Slc18a3, Slc22a3 (PMID 32615180)
- Tgfb1, Tgfb3, Tgfbr1, Tgfbr2, Tgfbr3 (PMID 23926183)
- Casp1, Ckm, Nlrp3, Tnni3 (PMID 35762198)
- Hmox1, Nfe2l2, Nqo1, Tp53 (PMID 20038455)
- Casp3, Fshb, Lhb (PMID 32456565)
- Cyp2e1, Hspa5, Traf2 (PMID 38740238)
- F2rl1, F2rl2, F2rl3 (PMID 15643279)
- Il10, Il1b, Il6 (PMID 11948286)
- Bax, Ddit3 (PMID 32197949)
- Chrm5, Nos3 (PMID 16125470)
- Crh, Crhr2 (PMID 16614059)
- Cx3cl1, Cx3cr1 (PMID 16651033)
- Cyp2b2, Cyp3a2 (PMID 16019949)
- Havcr1, Lcn2 (PMID 36198566)
- Mapk14, Parp1 (PMID 37263553)
- P2rx3, Tacr1 (PMID 23666265)
- Reg3b, Reg3g (PMID 18295254)
- Ache (PMID 37419146)
- Adcyap1 (PMID 10754506)
- Cxcl12 (PMID 19066630)
- Cxcr4 (PMID 20032115)
- Cyp2b1 (PMID 17634551)
- Egr1 (PMID 7498375)
- Fas (PMID 10393266)
- Fos (PMID 10749792)
- Gap43 (PMID 10536274)
- Gpt (PMID 25779342)
- Gstp1 (PMID 16242832)
- Ido1 (PMID 34748891)
- Mki67 (PMID 36154502)
- Ngf (PMID 16879691)
- Ngfr (PMID 18189308)
- Nos1 (PMID 35906875)
- Nos2 (PMID 11046124)
- Pomc (PMID 15276878)
- Ptger4 (PMID 18514386)
- Ptgs2 (PMID 12388444)
- Rela (PMID 20433640)
- Slc39a5 (PMID 27281708)
- Tac1 (PMID 11312054)
- Thbs1 (PMID 18202011)
- Tnf (PMID 19413659)

The compound results in decreased expression of protein:
- Bdnf, Ctnnb1, Mki67, Wnt3a (PMID 39209270)
- Ca3, Gsta1, Hmgcs2, Ybx3 (PMID 15928459)
- Cldn4, Il10, Tjp1 (PMID 25451569)
- Hmox1, Nfe2l2, Nqo1 (PMID 20038455)
- Ccl2, Il2 (PMID 18848347)
- Ccn1, Ccn2 (PMID 36154502)
- Hbegf, Umod (PMID 32615180)
- Kdr, Pcna (PMID 19701751)
- Nos1, Nos2 (PMID 31779506)
- Akt1 (PMID 25446862)
- Amh (PMID 32456565)
- Bcl2 (PMID 32197949)
- Blvrb (PMID 9006340)
- Cat (PMID 19107871)
- Crem (PMID 17624719)
- Gusb (PMID 17686619)
- Ngf (PMID 10683293)
- Nos3 (PMID 35762198)
- Ptger1 (PMID 20346049)
- Slc22a5 (PMID 22701146)
- Upk2 (PMID 19654953)
- Upk3a (PMID 20186394)

The compound affects the expression of mRNA:
- Akr1c14, Arg1, Cited2, Cyp3a23-3a1, Ddit3, Dnajb1, Ephx1, Gadd45a, Hspa1a, Hspa1b, Map3k12, Mapk14, Pcna, Tat (PMID 18246545)
- Actb, Cdh1, Cdh2, Cdh3, Gja1, Vim (PMID 10859244)
- Adcyap1, Adcyap1r1, Gal, Tac1, Vip, Vipr2 (PMID 18563302)
- Ercc1, Ercc2, Hmox1, Mpg (PMID 11906922)
- Bdkrb2 (PMID 15576455)
- Prdm13 (PMID 27281708)
- Spp1 (PMID 20623750)
- Xpc (PMID 11056294)

The compound results in increased activity of protein:
- Ctsd, Gusb, Rela (PMID 25451569)
- Gpt, Xdh (PMID 25753322)
- Ache (PMID 39209270)
- Casp3 (PMID 32197949)
- Casp9 (PMID 11723234)
- Mpo (PMID 10749792)
- Nos2 (PMID 15821589)
- Pon1 (PMID 17874068)
- Tdo2 (PMID 35906875)

The compound results in decreased activity of protein:
- Gsr, Sord (PMID 25446862)
- Cat (PMID 16076520)
- Gpx1 (PMID 35906875)
- Idh3g (PMID 36198566)
- Nos3 (PMID 9006340)
- Sod1 (PMID 31779506)

The compound results in increased secretion of protein:
- Crp, Il1b, Il6, Tnf (PMID 31779506)
- Tac1 (PMID 18184328)
- Tgfb1 (PMID 19691848)

The compound results in increased phosphorylation of protein:
- Eif2ak3, Ern1, Rela (PMID 32197949)
- H2ax (PMID 33211169)
- Stat3 (PMID 19625377)

The compound results in increased cleavage of protein:
- Casp12 (PMID 38740238)
- Casp3 (PMID 35762198)
- Casp4 (PMID 32197949)
- Parp1 (PMID 11723234)

The compound affects the expression of protein:
- Gal (PMID 16491427)
- Tnf (PMID 18848347)
- Vegfa (PMID 18632792)

The compound results in increased expression of protein modified form:
- Mapk1, Mapk3 (PMID 19638304)
- Rela (PMID 19303104)

The compound affects the localization of protein:
- Cxcr4 (PMID 19066630)
- Hcrt (PMID 17881193)

The compound results in decreased secretion of protein:
- Fshb, Lhb (PMID 25446862)

The compound affects the activity of protein:
- Gpt (PMID 33992719)

The compound results in decreased phosphorylation of protein:
- Gsk3b (PMID 39209270)

The compound results in increased mutagenesis of gene:
- Hprt1 (PMID 23677247)

The compound results in increased mutagenesis of:
- Piga (PMID 22923490)

The compound results in increased mutagenesis of exon:
- Tp53 (PMID 19227835)

The compound results in decreased expression of mRNA alternative form:
- Trpv1 (PMID 18797299)

The compound results in increased export of protein:
- Upk2 (PMID 26424769)

The compound results in increased expression of protein alternative form:
- Xbp1 (PMID 38740238)

Interactions in context:
- coenzyme Q10 inhibits the reaction [the compound results in increased activity of ACHE protein] (PMID 39209270)
- Quercetin inhibits the reaction [the compound results in increased expression of ACHE protein] (PMID 37419146)
- the compound results in increased phosphorylation of and results in increased activity of AKT1 protein (PMID 19996110)
- NGF protein affects the reaction [the compound results in increased phosphorylation of and results in increased activity of AKT1 protein] (PMID 19996110)
- Plant Extracts inhibits the reaction [the compound results in decreased expression of AKT1 protein] (PMID 25446862)
- Cilostazol inhibits the reaction [the compound results in decreased expression of AMH protein] (PMID 32456565)
- Melatonin inhibits the reaction [the compound results in decreased expression of AMH protein] (PMID 36154502)
- coenzyme Q10 inhibits the reaction [the compound results in increased expression of BAX protein] (PMID 39209270)
- herbacetin inhibits the reaction [the compound results in increased expression of BAX mRNA] (PMID 36198566)
- Melatonin inhibits the reaction [the compound results in increased expression of BAX protein] (PMID 36154502)
- Plant Extracts inhibits the reaction [the compound results in increased expression of BAX mRNA] (PMID 25446862)
- [Rutin co-treated with Chitosan] inhibits the reaction [the compound results in increased expression of BAX mRNA] (PMID 38211767)
- sacubitril and valsartan sodium hydrate drug combination inhibits the reaction [the compound results in increased expression of BAX protein] (PMID 32197949)
- Valsartan inhibits the reaction [the compound results in increased expression of BAX protein] (PMID 32197949)
- sacubitril and valsartan sodium hydrate drug combination inhibits the reaction [the compound results in increased expression of BBC3 mRNA] (PMID 32197949)
- Valsartan inhibits the reaction [the compound results in increased expression of BBC3 mRNA] (PMID 32197949)
- coenzyme Q10 inhibits the reaction [the compound results in decreased expression of BCL2 protein] (PMID 39209270)
- herbacetin inhibits the reaction [the compound results in decreased expression of BCL2 mRNA] (PMID 36198566)
- Melatonin inhibits the reaction [the compound results in decreased expression of BCL2 protein] (PMID 36154502)
- Plant Extracts inhibits the reaction [the compound results in decreased expression of BCL2 mRNA] (PMID 25446862)
- [Rutin co-treated with Chitosan] inhibits the reaction [the compound results in decreased expression of BCL2 mRNA] (PMID 38211767)
- sacubitril and valsartan sodium hydrate drug combination inhibits the reaction [the compound results in decreased expression of BCL2 protein] (PMID 32197949)
- Valsartan inhibits the reaction [the compound results in decreased expression of BCL2 protein] (PMID 32197949)
- sacubitril and valsartan sodium hydrate drug combination inhibits the reaction [the compound results in increased expression of BCL2L11 mRNA] (PMID 32197949)
- Valsartan inhibits the reaction [the compound results in increased expression of BCL2L11 mRNA] (PMID 32197949)
- coenzyme Q10 inhibits the reaction [the compound results in decreased expression of BDNF protein] (PMID 39209270)
- O-1602 compound inhibits the reaction [the compound results in increased expression of BDNF protein] (PMID 32615180)
- O-1602 compound inhibits the reaction [the compound results in increased expression of CALCA protein] (PMID 32615180)
- Nitroarginine inhibits the reaction [Simvastatin inhibits the reaction [the compound results in increased expression of CASP1 protein]] (PMID 35762198)
- Simvastatin inhibits the reaction [the compound results in increased expression of CASP1 protein] (PMID 35762198)
- Berberine inhibits the reaction [the compound results in increased expression of CASP3 protein] (PMID 37955270)
- Cilostazol inhibits the reaction [the compound results in increased expression of CASP3 protein] (PMID 32456565)
- coenzyme Q10 inhibits the reaction [the compound results in increased cleavage of CASP3 protein] (PMID 39209270)
- Curcumin inhibits the reaction [the compound results in increased expression of CASP3 protein] (PMID 37955270)
- the compound results in increased expression of and results in increased activity of CASP3 protein (PMID 37419146)
- herbacetin inhibits the reaction [the compound results in increased expression of CASP3 mRNA] (PMID 36198566)
- Nitroarginine inhibits the reaction [Simvastatin inhibits the reaction [the compound results in increased cleavage of CASP3 protein]] (PMID 35762198)
- Quercetin inhibits the reaction [the compound results in increased expression of and results in increased activity of CASP3 protein] (PMID 37419146)
- sacubitril and valsartan sodium hydrate drug combination inhibits the reaction [the compound results in increased activity of CASP3 protein] (PMID 32197949)
- Simvastatin inhibits the reaction [the compound results in increased cleavage of CASP3 protein] (PMID 35762198)
- Valsartan inhibits the reaction [the compound results in increased activity of CASP3 protein] (PMID 32197949)
- sacubitril and valsartan sodium hydrate drug combination inhibits the reaction [the compound results in increased cleavage of CASP4 protein] (PMID 32197949)
- Valsartan inhibits the reaction [the compound results in increased cleavage of CASP4 protein] (PMID 32197949)
- coenzyme Q10 inhibits the reaction [the compound results in decreased activity of CAT protein] (PMID 39209270)
- crocin inhibits the reaction [the compound results in decreased activity of CAT protein] (PMID 23488790)
- herbacetin inhibits the reaction [the compound results in decreased activity of CAT protein] (PMID 36198566)
- mangiferin inhibits the reaction [the compound results in decreased activity of CAT protein] (PMID 16076520)
- naringin inhibits the reaction [the compound results in decreased activity of CAT protein] (PMID 33992719)
- Pentoxifylline inhibits the reaction [the compound results in decreased activity of CAT protein] (PMID 23695977)
- pimagedine inhibits the reaction [the compound results in decreased expression of CAT protein] (PMID 19107871)
- Quercetin inhibits the reaction [the compound results in decreased activity of CAT protein] (PMID 34748891, 35906875)
- Rutin inhibits the reaction [the compound results in decreased activity of CAT protein] (PMID 25753322)
- Silymarin inhibits the reaction [the compound results in decreased activity of CAT protein] (PMID 23488790)
- thymoquinone inhibits the reaction [the compound results in decreased activity of CAT protein] (PMID 20957680)
- naringin inhibits the reaction [the compound results in increased expression of CCL2 mRNA] (PMID 33992719)
- Melatonin inhibits the reaction [the compound results in decreased expression of CCN1 mRNA] (PMID 36154502)
- Melatonin inhibits the reaction [the compound results in decreased expression of CCN1 protein] (PMID 36154502)
- Melatonin inhibits the reaction [the compound results in decreased expression of CCN2 mRNA] (PMID 36154502)
- Melatonin inhibits the reaction [the compound results in decreased expression of CCN2 protein] (PMID 36154502)
- Nitroarginine inhibits the reaction [Simvastatin inhibits the reaction [the compound results in increased expression of CKM protein]] (PMID 35762198)
- Simvastatin inhibits the reaction [the compound results in increased expression of CKM protein] (PMID 35762198)
- Anthocyanins inhibits the reaction [the compound results in decreased expression of CLDN4 protein] (PMID 25451569)
- Plant Extracts inhibits the reaction [the compound results in decreased expression of CLDN4 protein] (PMID 25451569)
- Drugs, Chinese Herbal inhibits the reaction [the compound results in decreased expression of CREM mRNA] (PMID 17624719)
- Drugs, Chinese Herbal inhibits the reaction [the compound results in decreased expression of CREM protein] (PMID 17624719)
- allyl sulfide inhibits the reaction [the compound results in increased secretion of CRP protein] (PMID 31779506)
- coenzyme Q10 inhibits the reaction [the compound results in decreased expression of CTNNB1 protein] (PMID 39209270)
- Anthocyanins inhibits the reaction [the compound results in increased activity of CTSD protein] (PMID 25451569)
- Plant Extracts inhibits the reaction [the compound results in increased activity of CTSD protein] (PMID 25451569)
- the compound promotes the reaction [MIF protein binds to CXCR4 protein] (PMID 19066630)
- [Rutin co-treated with Chitosan] inhibits the reaction [the compound results in decreased expression of CYP11A1 mRNA] (PMID 38211767)
- the compound results in increased expression of and results in increased activity of CYP2B1 protein (PMID 16019949)
- CYP2B1 protein affects the metabolism of the compound (PMID 19103281)
- CYP2B1 protein mutant form results in increased hydroxylation of the compound (PMID 15102956)
- CYP2B1 protein results in increased hydroxylation of the compound (PMID 11221871, 15102956)
- CYP2B1 protein results in increased metabolism of the compound (PMID 15102956)
- CYP2B1 protein results in increased susceptibility to the compound (PMID 11933215, 15635577)
- CYP2B1 results in increased activity of the compound (PMID 2272335, 9592392)
- CYP2B1 results in increased metabolism of the compound (PMID 20566340)
- CYP2B1 results in increased susceptibility to the compound (PMID 10415877, 2272335, 7834628)
- Metyrapone inhibits the reaction [CYP2B1 results in increased susceptibility to the compound] (PMID 7834628)
- CYP2B6 protein results in increased activity of the compound (PMID 11723234)
- CYP2C11 results in increased metabolism of the compound (PMID 20566340)
- CYP2C6 results in increased metabolism of the compound (PMID 20566340)
- CYP2E1 results in increased metabolism of the compound (PMID 20566340)
- sacubitril and valsartan sodium hydrate drug combination inhibits the reaction [the compound results in increased expression of DDIT3 mRNA] (PMID 32197949)
- sacubitril and valsartan sodium hydrate drug combination inhibits the reaction [the compound results in increased expression of DDIT3 protein] (PMID 32197949)
- Valsartan inhibits the reaction [the compound results in increased expression of DDIT3 mRNA] (PMID 32197949)
- Valsartan inhibits the reaction [the compound results in increased expression of DDIT3 protein] (PMID 32197949)
- sacubitril and valsartan sodium hydrate drug combination inhibits the reaction [the compound results in increased phosphorylation of EIF2AK3 protein] (PMID 32197949)
- Valsartan inhibits the reaction [the compound results in increased phosphorylation of EIF2AK3 protein] (PMID 32197949)
- angelicae sinensis extract inhibits the reaction [the compound results in decreased expression of EPO mRNA] (PMID 19627214)
- Astragali compound inhibits the reaction [the compound results in decreased expression of EPO mRNA] (PMID 19627214)
- EPO protein results in increased susceptibility to the compound (PMID 11245434)
- sacubitril and valsartan sodium hydrate drug combination inhibits the reaction [the compound results in increased phosphorylation of ERN1 protein] (PMID 32197949)
- Valsartan inhibits the reaction [the compound results in increased phosphorylation of ERN1 protein] (PMID 32197949)
- Plant Extracts inhibits the reaction [the compound results in increased expression of FAS mRNA] (PMID 25446862)
- alfuzosin inhibits the reaction [the compound results in increased expression of FOS protein] (PMID 17240043)
- Capsaicin inhibits the reaction [the compound results in increased expression of FOS protein] (PMID 10749792)
- resiniferatoxin inhibits the reaction [the compound results in increased expression of FOS protein] (PMID 15217452)
- Cilostazol inhibits the reaction [the compound results in increased expression of FSHB protein] (PMID 32456565)
- Melatonin inhibits the reaction [the compound results in increased expression of FSHB protein] (PMID 36154502)
- sacubitril and valsartan sodium hydrate drug combination inhibits the reaction [the compound results in decreased secretion of FSHB protein] (PMID 32197949)
- Valsartan inhibits the reaction [the compound results in decreased secretion of FSHB protein] (PMID 32197949)
- naringin affects the reaction [the compound affects the activity of GPT protein] (PMID 33992719)
- Quercetin inhibits the reaction [the compound results in increased activity of GPT protein] (PMID 34748891)
- Rutin inhibits the reaction [the compound results in increased activity of GPT protein] (PMID 25753322)
- Vitamin E inhibits the reaction [the compound results in increased expression of GPT protein] (PMID 25779342)
- Quercetin inhibits the reaction [the compound results in decreased activity of GPX1 protein] (PMID 35906875)
- coenzyme Q10 inhibits the reaction [the compound results in decreased phosphorylation of GSK3B protein] (PMID 39209270)
- herbacetin inhibits the reaction [the compound results in decreased activity of GSR protein] (PMID 36198566)
- naringin inhibits the reaction [the compound results in decreased activity of GSR protein] (PMID 33992719)
- Plant Extracts inhibits the reaction [the compound results in decreased activity of GSR protein] (PMID 25446862)
- Rutin inhibits the reaction [the compound results in decreased activity of GSR protein] (PMID 25753322)
- Anthocyanins inhibits the reaction [the compound results in increased activity of GUSB protein] (PMID 25451569)
- Plant Extracts inhibits the reaction [the compound results in increased activity of GUSB protein] (PMID 25451569)
- herbacetin inhibits the reaction [the compound results in increased expression of HAVCR1 protein] (PMID 36198566)
- O-1602 compound inhibits the reaction [the compound results in decreased expression of HBEGF protein] (PMID 32615180)
- [astaxanthine co-treated with the compound] results in increased expression of HMOX1 protein (PMID 20038455)
- Cilostazol inhibits the reaction [the compound results in decreased expression of HMOX1 mRNA] (PMID 32456565)
- Cilostazol inhibits the reaction [the compound results in decreased expression of HMOX1 protein] (PMID 32456565)
- Hemin inhibits the reaction [the compound results in increased expression of HMOX1 mRNA] (PMID 17979934)
- Hemin promotes the reaction [the compound results in increased expression of HMOX1 mRNA] (PMID 18206168)
- Melatonin inhibits the reaction [the compound results in decreased expression of HMOX1 protein] (PMID 20433640)
- Quercetin inhibits the reaction [the compound results in increased expression of HMOX1 mRNA] (PMID 37419146)
- sacubitril and valsartan sodium hydrate drug combination inhibits the reaction [the compound results in decreased expression of HMOX1 protein] (PMID 32197949)
- Valsartan inhibits the reaction [the compound results in decreased expression of HMOX1 protein] (PMID 32197949)
- herbacetin inhibits the reaction [the compound results in decreased activity of IDH protein] (PMID 36198566)
- the compound results in increased expression of and results in increased activity of IDO1 protein (PMID 35906875)
- Quercetin inhibits the reaction [the compound results in increased activity of IDO1 protein] (PMID 35906875)
- Quercetin inhibits the reaction [the compound results in increased expression of and results in increased activity of IDO1 protein] (PMID 35906875)
- Quercetin inhibits the reaction [the compound results in increased expression of IDO1 protein] (PMID 34748891)
- naringin inhibits the reaction [the compound results in increased expression of IFNA1 mRNA] (PMID 33992719)
- Quercetin inhibits the reaction [the compound results in increased expression of IFNG protein] (PMID 35906875)
- Anthocyanins inhibits the reaction [the compound results in decreased expression of IL10 protein] (PMID 25451569)
- Berberine inhibits the reaction [the compound results in decreased expression of IL10 protein] (PMID 37955270)
- chrysin inhibits the reaction [the compound results in increased expression of IL10 protein] (PMID 37263553)
- Curcumin inhibits the reaction [the compound results in decreased expression of IL10 protein] (PMID 37955270)
- Plant Extracts inhibits the reaction [the compound results in decreased expression of IL10 protein] (PMID 25451569)
- allyl sulfide inhibits the reaction [the compound results in increased secretion of IL1B protein] (PMID 31779506)
- Anthocyanins inhibits the reaction [the compound results in increased expression of IL1B protein] (PMID 25451569)
- Bilirubin inhibits the reaction [the compound results in increased expression of IL1B mRNA] (PMID 18206168)

Compound: Cyclophosphamide (MeSH D003520)
